Pathway: myo-inositol biosynthesis
Organism: Drosophila pseudoobscura pseudoobscura (Fruit fly)

Class: Polyol metabolism

Sub-pathway: myo-inositol from D-glucose 6-phosphate
Step 2 of 2: Putative inositol monophosphatase 3, gene GA13929, UniProt Q29JH0, EC 3.1.3.25
  a myo-inositol phosphate + H2O = myo-inositol + phosphate [RHEA:24056]
  Cofactors: Mg(2+)
  Location: Membrane; Single-pass membrane protein
